Target: FECH
Organism: Homo sapiens
Identifier: P22830
Protein name: Ferrochelatase, mitochondrial

Regulation collected from pathway and interaction resources:
ARNT+HIF1A complex acts on FECH [SPIKE; PMID 15312748]
HIF1A (Hypoxia-inducible factor 1-alpha) activates FECH [ACSN, Wang; PMID 15312748]
Signalling regulators without a cited paper, each activates FECH: ARNT [Wang]
ARNT (Aryl hydrocarbon receptor nuclear translocator) regulates transcription of FECH [PAZAR; PMID 15312748]
ESR2 (Estrogen receptor beta) induces transcription of FECH [HTRI, HTRIdb, DoRothEA confidence D; PMID 20034404]
HIF1A (Hypoxia-inducible factor 1-alpha) induces transcription of FECH [ExTRI, PAZAR, TFe, DoRothEA confidence A; PMID 15312748]
HNF1A (Hepatocyte nuclear factor 1-alpha) induces transcription of FECH [TFactS; PMID 10617683]
MYC (Myc proto-oncogene protein) induces transcription of FECH [DoRothEA-A, HTRI, HTRIdb, RegNetwork, TRED, DoRothEA confidence A; PMID 12695333]
Binding partners, no direction known: ABCB7 [HINT, HPRD, IntAct; PMID 12480705, 30765471]; FECH [DIP, HINT, HPRD, IntAct; PMID 17261801, 10561552, 11175906, 17567154, 17884090, 19703464, 24043703, 15574461, 30765471]; PGRMC1 [HINT, IntAct; PMID 27599036, 33961781]

Intercellular roles and location: intracellular